Left side:
- UDP-alpha-D-glucuronate [UDP-α-D-glucuronate(3−)]: CHEBI:58052; formula C15H19N2O18P2, charge -3; SMILES O=C([O-])[C@H]1O[C@H](OP(=O)([O-])OP(=O)([O-])OC[C@H]2O[C@@H](n3ccc(=O)[nH]c3=O)[C@H](O)[C@@H]2O)[C@H](O)[C@@H](O)[C@@H]1O
- H2O [water]: CHEBI:15377; formula H2O, charge 0; SMILES O
Right side:
- D-glucuronate [D-glucopyranuronate]: CHEBI:58720; formula C6H9O7, charge -1; SMILES O=C([O-])[C@H]1OC(O)[C@H](O)[C@@H](O)[C@@H]1O
- UDP [UDP(3−)]: CHEBI:58223; formula C9H11N2O12P2, charge -3; SMILES O=c1ccn([C@@H]2O[C@H](COP(=O)([O-])OP(=O)([O-])[O-])[C@@H](O)[C@H]2O)c(=O)[nH]1
- H(+) [hydron]: CHEBI:15378; formula H, charge 1; SMILES [H+]
Reaction SMILES (left to right): O=C1C=CN([C@@H]2O[C@H](COP(=O)([O-])OP(=O)([O-])O[C@H]3O[C@H](C(=O)[O-])[C@@H](O)[C@H](O)[C@H]3O)[C@@H](O)[C@H]2O)C(=O)N1.[H]O[H]>>O=C([O-])[C@H]1OC(O)[C@H](O)[C@@H](O)[C@@H]1O.O=C1C=CN([C@@H]2O[C@H](COP(=O)([O-])OP(=O)([O-])[O-])[C@@H](O)[C@H]2O)C(=O)N1.[H+]
Status: approved, chemically balanced.

Literature: PMID:16689937

These participants make up RHEA:26073: UDP-alpha-D-glucuronate + H2O = D-glucuronate + UDP + H(+)
Cross-references: MetaCyc RXN3DJ-64; KEGG R08615
Comment: Reaction catalyzed by UDP-glucuronidase.
